ST13P4 (Homo sapiens): relations recorded in Comparative Toxicogenomics Database

ST13P4 is affected by crocidolite asbestos [PMID 29523930].